Molecular mechanisms of exercise contributing to tissue regeneration
Molecular mechanisms of exercise contributing to tissue regeneration. Jibao Chen, et al. Signal Transduct Target Ther. 2022;7:383. PMC9709153, F4

MAPK signaling pathway. The MAPKs signaling can be activated by exercise-induced mechanical stress and a range of growth factors, including NRG1, TGF-β and BMP, thus playing an important role in exercise-induced tissue regeneration. MAPK/ERK signaling activates YAP translocation into nucleus, promoting cardiomyogenesis. The activation of ERK also promotes neurogenesis and cycling of satellite cells. The restoration of cyclin D1 inhibits TGF-β/Smad signaling. The p38 MAPK and JNK can activate the transcription factors that initiate the expression of osteogenetic and myogenetic genes, including Myod, MRF, and Myogenin, promoting osteogenesis and myogenesis. Created with BioRender

Possible Homo sapiens genes, matched automatically to the figure's text: NRG1, ERBB2, CCND1, SMAD3, POLI, CDK4
Possible Mus musculus genes, matched automatically to the figure's text: Nrg1, Erbb2, Ccnd1, Smad3, Poli, Cdk4
